MNXR123498: cis,cis-delta17,35-3-oxo-C54:2-[acyl-carrier protein] reductase

Reaction: a cis,cis-delta17,35-3-hydroxyC54:2-[acp] + NADP(+) = a cis,cis-delta17,35-3-oxo-C54:2-[acp] + H(+) + NADPH
Mass and charge balanced.
Compounds:
- a cis,cis-delta17,35-3-hydroxyC54:2-[acp] (MNXM11033; metacycM:cis-cis-D17-35-3-hydroxyC54-2-ACPs), C68H127N3O10PS*2, charge -1, SMILES [*]N[C@@H](COP(=O)([O-])OCC(C)(C)[C@@H](O)C(=O)NCCC(=O)NCCSC(=O)C[C@H](O)CCCCCCCCCCCCC/C=C\CCCCCCCCCCCCCCCC/C=C\CCCCCCCCCCCCCCCCCC)C([*])=O
- NADP(+) (MNXM5; chebi:58349), C21H25N7O17P3, charge -3, SMILES NC(=O)C1=CC=C[N+]([C@@H]2O[C@H](COP(=O)([O-])OP(=O)([O-])OC[C@H]3O[C@@H](N4C=NC5=C4N=CN=C5N)[C@H](OP(=O)([O-])[O-])[C@@H]3O)[C@@H](O)[C@H]2O)=C1
- a cis,cis-delta17,35-3-oxo-C54:2-[acp] (MNXM11034; metacycM:cis-cis-D17-35-3-oxo-C54-2-ACPs), C68H125N3O10PS*2, charge -1, SMILES [*]N[C@@H](COP(=O)([O-])OCC(C)(C)[C@@H](O)C(=O)NCCC(=O)NCCSC(=O)CC(=O)CCCCCCCCCCCCC/C=C\CCCCCCCCCCCCCCCC/C=C\CCCCCCCCCCCCCCCCCC)C([*])=O
- H(+) (MNXM1; mnx:PROTON), H, charge 1, SMILES [H+]
- NADPH (MNXM738702; chebi:57783), C21H26N7O17P3, charge -4, SMILES NC(=O)C1=CN([C@@H]2O[C@H](COP(=O)([O-])OP(=O)([O-])OC[C@H]3O[C@@H](N4C=NC5=C4N=CN=C5N)[C@H](OP(=O)([O-])[O-])[C@@H]3O)[C@@H](O)[C@H]2O)C=CC1
EC numbers: 1.1.1.100 (3-oxoacyl-[acyl-carrier-protein] reductase); 1.1.1.M9

The same reaction in each source database:
- MetaCyc RXN1G-184 (cis,cis-delta17,35-3-oxo-C54:2-[acyl-carrier protein] reductase): a cis,cis-delta17,35-3-hydroxyC54:2-[acp] + NADP+ <= a cis,cis-delta17,35-3-oxo-C54:2-[acp] + NADPH + H+
- ModelSEED rxn26581 (cis,cis-delta17,35-3-oxo-C54:2-[acyl-carrier protein] reductase; RXN1G-184.c): NADPH + H+ + a cis,cis-delta17,35-3-oxo-C54:2-[acp] = NADP + a cis,cis-delta17,35-3-hydroxyC54:2-[acp]
- ModelSEED rxn38575 (cis,cis-delta17,35-3-oxo-C54:2-[acyl-carrier protein] reductase; RXN1G-184.d): NADPH + H+ + a cis,cis-delta17,35-3-oxo-C54:2-[acp] = NADP + a cis,cis-delta17,35-3-hydroxyC54:2-[acp]
- ModelSEED rxn38576 (cis,cis-delta17,35-3-oxo-C54:2-[acyl-carrier protein] reductase; RXN1G-184.m): NADPH + H+ + a cis,cis-delta17,35-3-oxo-C54:2-[acp] = NADP + a cis,cis-delta17,35-3-hydroxyC54:2-[acp]
- ModelSEED rxn38577 (cis,cis-delta17,35-3-oxo-C54:2-[acyl-carrier protein] reductase; RXN1G-184.n): NADPH + H+ + a cis,cis-delta17,35-3-oxo-C54:2-[acp] = NADP + a cis,cis-delta17,35-3-hydroxyC54:2-[acp]
